# CNBD1
Organism: Homo sapiens
Identifier: Q8NA66
Protein name: Cyclic nucleotide-binding domain-containing protein 1

Regulation collected from pathway and interaction resources:
1. E2F4 (Transcription factor E2F4) regulates transcription of CNBD1 [HTRIdb; PMID 17531812]
2. NR1I2 (Nuclear receptor subfamily 1 group I member 2) induces transcription of CNBD1 [HTRI, HTRIdb, DoRothEA confidence D; PMID 19129222]

Intercellular roles and location: secreted